Equation: NADH + ATP = ADP + NADPH + H(+)
Participants:
- NADH [NADH(2−)]: CHEBI:57945; formula C21H27N7O14P2, charge -2; SMILES NC(=O)C1=CN([C@@H]2O[C@H](COP(=O)([O-])OP(=O)([O-])OC[C@H]3O[C@@H](n4cnc5c(N)ncnc54)[C@H](O)[C@@H]3O)[C@@H](O)[C@H]2O)C=CC1
- ATP [ATP(4−)]: CHEBI:30616; formula C10H12N5O13P3, charge -4; SMILES Nc1ncnc2c1ncn2[C@@H]1O[C@H](COP(=O)([O-])OP(=O)([O-])OP(=O)([O-])[O-])[C@@H](O)[C@H]1O
- ADP [ADP(3−)]: CHEBI:456216; formula C10H12N5O10P2, charge -3; SMILES Nc1ncnc2c1ncn2[C@@H]1O[C@H](COP(=O)([O-])OP(=O)([O-])[O-])[C@@H](O)[C@H]1O
- NADPH [NADPH(4−)]: CHEBI:57783; formula C21H26N7O17P3, charge -4; SMILES NC(=O)C1=CN([C@@H]2O[C@H](COP(=O)([O-])OP(=O)([O-])OC[C@H]3O[C@@H](n4cnc5c(N)ncnc54)[C@H](OP(=O)([O-])[O-])[C@@H]3O)[C@@H](O)[C@H]2O)C=CC1
- H(+) [hydron]: CHEBI:15378; formula H, charge 1; SMILES [H+]
Reaction SMILES (left to right): NC(=O)C1=CN([C@@H]2O[C@H](COP(=O)([O-])OP(=O)([O-])OC[C@H]3O[C@@H](N4C=NC5=C4N=CN=C5N)[C@H](O)[C@@H]3O)[C@@H](O)[C@H]2O)C=CC1.NC1=NC=NC2=C1N=CN2[C@@H]1O[C@H](COP(=O)([O-])OP(=O)([O-])OP(=O)([O-])[O-])[C@@H](O)[C@H]1O>>NC1=NC=NC2=C1N=CN2[C@@H]1O[C@H](COP(=O)([O-])OP(=O)([O-])[O-])[C@@H](O)[C@H]1O.NC(=O)C1=CN([C@@H]2O[C@H](COP(=O)([O-])OP(=O)([O-])OC[C@H]3O[C@@H](N4C=NC5=C4N=CN=C5N)[C@H](OP(=O)([O-])[O-])[C@@H]3O)[C@@H](O)[C@H]2O)C=CC1.[H+]
Status: approved, chemically balanced.

Enzymes curated in Swiss-Prot (6 proteins, 4 organisms):
- Saccharomyces cerevisiae (strain ATCC 204508 / S288c) (Baker's yeast): YEF1 (P32622; experimental; PMID:15978040, PMID:16760478); POS5 (Q06892; physiological direction left-to-right; experimental; PMID:12727869)
- Arabidopsis thaliana (Mouse-ear cress): NADK3 (Q500Y9; physiological direction left-to-right; curator inference; PMID:15347288); NADK1 (Q56YN3)
- Oryza sativa subsp. japonica (Rice): Os09g0345700 (Q6EQG2)
- Schizosaccharomyces pombe (strain 972 / ATCC 24843) (Fission yeast): pos5 (Q9UT98)

Literature: PMID:15347288, PMID:16760478, PMID:15978040

Enzyme classification: EC 2.7.1.86, NADH kinase
Gene Ontology function: GO:0042736 NADH kinase activity
Cross-references: MetaCyc NADH-KINASE-RXN; KEGG R00105
Rhea entry RHEA:12260.
